Curated chemical-gene interactions, Comparative Toxicogenomics Database
Organism: Canis lupus familiaris

The compound affects the expression of mRNA:
- PTGS2 (PMID 16105799)

The compound results in increased expression of protein:
- PTGS2 (PMID 16105799)

Compound: nefiracetam (MeSH C058876)
